Olfr378 (MGI:MGI:3030212)
GO-CAM causal activity model. Organism: Mus musculus.

Annotated activities:
- Or1e19 acts causally upstream of or within sensory perception of smell [sequence alignment: PMID 14611657]
- Or1e19 acts causally upstream of or within G protein-coupled receptor signaling pathway [sequence alignment: PMID 14611657]
- Or1e19 has olfactory receptor activity [sequence alignment: PMID 14611657]
Other statements:
- Or1e19 (located in membrane) [sequence alignment: PMID 14611657]